uracil:acceptor oxidoreductase
KEGG reaction R00976

Equation
Uracil + Acceptor + H2O <=> Barbiturate + Reduced acceptor

Compounds
  H2O (C00001, H2O)
  Acceptor (C00028)
  Reduced acceptor (C00030)
  Uracil (C00106, C4H4N2O2)
  Barbiturate (C00813, C4H4N2O3)

Substrate-product pairs
  Uracil / Barbiturate (RC00410)

Pathways
  Pyrimidine metabolism (map00240)
  Metabolic pathways (map01100)

Enzymes
  uracil/thymine dehydrogenase (EC 1.17.99.4)

Cross-references
  RHEA: 22755
